Organism: Rattus norvegicus

Ligands in cell-cell communication lists:
- Cd48 (CD48 antigen): listed by ConnectomeDB2025; PMID 12356317, 18287277
- Cd59b: listed by ConnectomeDB2025; inferred from the human pair; PMID 1377404, 1385156

Receptor: Cd2
Protein name: T-cell surface antigen CD2